Pathway: L-lysine biosynthesis via DAP pathway
Organism: Methylorubrum extorquens (strain CM4 / NCIMB 13688) (Methylobacterium extorquens)

Class: Amino-acid biosynthesis

Sub-pathway: LL-2,6-diaminopimelate from (S)-tetrahydrodipicolinate (succinylase route)
Step 3 of 3: Succinyl-diaminopimelate desuccinylase, gene dapE (Mchl_1915), UniProt B7KVW2, EC 3.5.1.18
  N-succinyl-(2S,6S)-2,6-diaminopimelate + H2O = (2S,6S)-2,6-diaminopimelate + succinate [RHEA:22608]
  Cofactors: Zn(2+), Co(2+)
  Function: Catalyzes the hydrolysis of N-succinyl-L,L-diaminopimelic acid (SDAP), forming succinate and LL-2,6-diaminopimelate (DAP), an intermediate involved in the bacterial biosynthesis of lysine and meso-diaminopimelic acid, an essential component of bacterial cell walls.
  Evidence for the pathway: by sequence model

Sub-pathway: DL-2,6-diaminopimelate from LL-2,6-diaminopimelate
Step 1 of 1: Diaminopimelate epimerase, gene dapF (Mchl_2947), UniProt B7KQM2, EC 5.1.1.7
  (2S,6S)-2,6-diaminopimelate = meso-2,6-diaminopimelate [RHEA:15393]
  Location: Cytoplasm
  Function: Catalyzes the stereoinversion of LL-2,6-diaminopimelate (L,L-DAP) to meso-diaminopimelate (meso-DAP), a precursor of L-lysine and an essential component of the bacterial peptidoglycan.
  Evidence for the pathway: by sequence model
